Organism: Pseudomonas putida (strain ATCC 47054 / DSM 6125 / CFBP 8728 / NCIMB 11950 / KT2440)

Sub-pathway: glycine from L-serine
Step 1 of 1: Serine hydroxymethyltransferase 1, gene glyA1 (PP_0322), UniProt Q88R12, EC 2.1.2.1
  (6R)-5,10-methylene-5,6,7,8-tetrahydrofolate + glycine + H2O = (6S)-5,6,7,8-tetrahydrofolate + L-serine [RHEA:15481]
  Cofactors: pyridoxal 5'-phosphate
  Location: Cytoplasm
  Evidence for the pathway: by sequence model
Step 1 of 1: Serine hydroxymethyltransferase 2, gene glyA2 (PP_0671), UniProt Q88Q27, EC 2.1.2.1
  (6R)-5,10-methylene-5,6,7,8-tetrahydrofolate + glycine + H2O = (6S)-5,6,7,8-tetrahydrofolate + L-serine [RHEA:15481]
  Cofactors: pyridoxal 5'-phosphate
  Location: Cytoplasm
  Evidence for the pathway: by sequence model

Pathway: glycine biosynthesis (amino-acid biosynthesis) in Pseudomonas putida (strain ATCC 47054 / DSM 6125 / CFBP 8728 / NCIMB 11950 / KT2440).
